Reaction: H(+) + ADP + Protein-N-phosphohistidine = ATP + Protein-Histidines
Mass and charge balanced.
Compounds:
- H(+) (MNXM1; mnx:PROTON), H, charge 1, SMILES [H+]
- ADP (MNXM40333; chebi:456216), C10H12N5O10P2, charge -3, SMILES NC1=NC=NC2=C1N=CN2[C@@H]1O[C@H](COP(=O)([O-])OP(=O)([O-])[O-])[C@@H](O)[C@H]1O
- Protein-N-phosphohistidine (MNXM730391; seedM:cpd27947), C6H7N3O4P*2, charge -1, SMILES [*][NH2+]C(CC1=CN(P(=O)([O-])[O-])C=N1)C([*])=O
- ATP (MNXM3; chebi:30616), C10H12N5O13P3, charge -4, SMILES NC1=NC=NC2=C1N=CN2[C@@H]1O[C@H](COP(=O)([O-])OP(=O)([O-])OP(=O)([O-])[O-])[C@@H](O)[C@H]1O
- Protein-Histidines (MNXM680853; seedM:cpd27934), C6H8N3O*2, charge 1, SMILES [*][NH2+][C@@H](CC1=CNC=N1)C([*])=O

The same reaction in each source database:
- ModelSEED: ATP + Protein-Histidines = ADP + H+ + Protein-N-phosphohistidine

Names: HK3; 2.7.13.2-RXN.c; ATP:protein-L-histidine N-tele-phosphotransferase; ATP:protein-L-histidine Ntau-phosphotransferase; histidine kinase (ambiguous); histidine protein kinase (ambiguous); protein histidine kinase (ambiguous); protein kinase (histidine) (ambiguous); protein-histidine tele-kinase
EC numbers: 2.7.13.2 (protein-histidine tele-kinase)
Source identifiers: ModelSEED rxn17698
MetaNetX MNXR174199
